Relations of Homo sapiens BTK in Comparative Toxicogenomics Database, through Pathway Commons
This database curates links between chemicals and genes. Its gene-to-gene pairs are inferred by rule, often only because both genes are linked to the same chemical, so the cited papers may not show a direct effect.

BTK has its state changed by COL1A1; CXCL8 [PMID 25435355, 28238931]; HSPA1A [PMID 25435355, 31730894].
BTK is affected by 17beta-estradiol [PMID 23373633]; 2,2',4,4'-Tetrabromodiphenyl ether [PMID 31675489]; 2,4,6-tribromophenol [PMID 31675489]; 2,4-dibromophenyl 2,4,6-tribromophenyl ether [PMID 31675489]; 2-naphthylamine [PMID 18247414]; 3,3',5,5'-tetrabromobisphenol A [PMID 31675489]; 4,4'-sulfonyldiphenol [PMID 30616060]; Arsenic Trioxide [PMID 23911876]; CGP 52608 [PMID 28238834]; Copper [PMID 24690739]; Dasatinib; Nicotine [PMID 18247414]; Resveratrol [PMID 23557933, 26482867]; benzo[a]pyrene [PMID 18247414, 22300585, 25435355, 27901495]; benzo[e]pyrene [PMID 30157460]; bisphenol A [PMID 31675489]; decabromodiphenyl ether [PMID 31675489]; disulfiram [PMID 24690739]; formaldehyde [PMID 23649840]; ibrutinib [PMID 23296407, 23425038, 23617325, 25189416, 26254443]; leflunomide [PMID 28988120]; methapyrilene [PMID 30157460]; methyl methanesulfonate [PMID 23649840]; mifepristone [PMID 17584828]; nickel atom [PMID 25583101].
BTK is affected by sunitinib [PMID 31533062].
BTK is in a complex with PTPN11; RORA.